EC 3.4.23.21: Rhizopuspepsin (BRENDA)
Reaction: hydrolysis of proteins with broad specificity similar to that of pepsin A, preferring hydrophobic residues at P1 and P1'. Clots milk and activates trypsinogen. Does not cleave Gln4-His, but does cleave His10-/-Leu and Val12-/-Glu in B chain of insulin
Class: Rhizopuspepsin

Majima, E.; Oda, K.; Murao, S.; Ichishima, E. Comparative study on the specificities of several fungal aspartic and acidic proteinases towards the tetradecapeptide of a renin substrate (1988), Agric. Biol. Chem., 52, 787-793.
Organisms: Rhizopus sp.
Substrates and products: Peptides + H2O -> ? (specificity towards the tetradecapeptide: Asp-Arg-Val-Tyr-Ile-His-Pro-Phe-His-Leu-Leu-Val-Tyr-Ser)

Takahashi, K.; Chang, W.J. The structure and function of acid proteases. V. Comparative studies on the specific inhibition of acid proteases by diazoacetyl-DL-norleucine methyl ester, 1,2-epoxy-3-(p-nitrophenoxy) propane and pepstatin (1976), J. Biochem., 80, 497-506.
Organisms: Rhizopus microsporus var. chinensis
Inhibitors (-): 1,2-epoxy-3-(4-nitrophenoxy)propane; Diazoacetyl-DL-norleucine methyl ester (Cu2+ essential for this reaction); pepstatin

Hofmann, T.; Hodges, R.S.; James, M.N.G. Effect of pH on the activities of penicillopepsin and Rhizopus pepsin and a proposal for the productive substrate binding mode in penicillopepsin (1984), Biochemistry, 23, 635-643.
Organisms: Rhizopus sp.
Substrates and products: Ac-Ala-Ala-(4-nitro)Phe-Ala-Ala + H2O -> ?; Ac-Ala-Ala-Lys-(4-nitro)Phe-Ala-Ala + H2O -> Ac-Ala-Ala-Lys + (4-nitro)Phe-Ala-Ala
KM: 0.23 mM for Ac-Ala-Ala-Lys-(4-nitro)Phe-Ala-Ala (pH 6.0); 1.1 mM for Ac-Ala-Ala-Lys-(4-nitro)Phe-Ala-Ala (pH 2.0)
Temperature optimum: 25 °C (assay at)

Tsuru, D.; Hattori, A.; Tsuji, H.; Yamamoto, T.; Fukumoto, J. Mold proteases. II. Substrate specificity of acid protease of Rhizopus chinensis (1969), Agric. Biol. Chem., 33, 1419-1426.
Organisms: Rhizopus microsporus var. chinensis
Substrates and products: L-Orn-L-Leu-D-Phe-L-Pro-L-Val-OH + H2O -> L-Orn + L-Val + L-Leu-D-Phe-L-Pro-OH (open chain of gramicidin S that is prepared by the treatment of gramicidin S with Bacillus subtilis alkaline protease); milk clotting activity; peptide bonds susceptible to the action of the enzyme posess mainly bulky amino acids; Na-Polyglutamate + H2O -> Glu + Glu-Glu + unknown compound; Oxidized insulin B-chain + H2O -> Proteolytically cleaved oxidized insulin B-chain (splits at twelve sites, preferentially Leu-Val, Tyr-Leu and Phe-Phe); Oxidized insulin B-chain + H2O -> Proteolytically cleaved oxidized insulin B-chain (bovine insulin); Peptides + H2O -> ? (in these examples the term -+- depicts the points of cleavage: Lys-+-Tyr-+-Glu-OH, benzyloxycarbonyl-Glu-+-Tyr-OH, benzyloxycarbonyl-Phe-+-Tyr-OH, benzyloxycarbonyl-Leu-+-Tyr-OH, Gly-Glu-+-Tyr-OH, benzyloxycarbonyl-Glu-+-Tyr-OH, Leu-Tyr-OH, Glu-Tyr-OH, benzyloxycarbonyl-Gly-+-Phe-OH, benzyloxycarbonyl-Glu-+-Phe-OH, Leu-Gly-+-Phe-OHGlu-Gly-+-Phe-OH, Leu-Phe-OH); Polylysine-HCl + H2O -> Lys-Lys + Lys-Lys-Lys + higher oligolysine

Kurono, Y.; Chidimatsu, M.; Korikoshi, K.; Ikeda, Y. Isolation of a protease from a Rhizopus product (1971), Agric. Biol. Chem., 35, 1668-1675.
Organisms: Rhizopus niveus
Substrates and products: casein + H2O -> ?; Oxidized insulin B-chain + H2O -> Proteolytically cleaved oxidized insulin B-chain; Peptides + H2O -> ? (obtained from oxidized B-chain of insulin)
Metals and ions: Ca2+ (1 mM, activates); Cu2+ (1 mM, activates); Mn2+ (1 mM, activates)
Molecular weight: 40300 Da (Rhizopus niveus, low speed sedimentation without reaching maximum)
pH optimum: 3.5-4 (casein)
Temperature optimum: 50 °C
pH stability: 2 (0.1 M tartrate buffer, 24 h, loses most of its activity, retains its high activity if incubated in 0.1 M tartrate buffer of pH 3.0-4.0 or in 1.0 M acetate buffer of pH 4.5-5.5); 6.5-7.5 (0.1 M phosphate buffer, 24 h, loses most of its activity, retains its high activity if incubated in 0.1 M tartrate buffer of pH 3.0-4.0 or in 1.0 M acetate buffer of 4.5-5.5)
Thermal stability: 58 °C (10 min, 90% loss of activity)

Suguna, K.; Padlan, E.A.; Smith, C.W.; Carlson, W.D.; Davies, D.R. Binding of a reduced peptide inhibitor to the aspartic proteinase from Rhizopus chinensis: implications for a mechanism of action (1987), Proc. Natl. Acad. Sci. USA, 84, 7009-7013.
Organisms: Rhizopus microsporus var. chinensis
Inhibitors (-): Peptide inhibitor sequence: D-His-Pro-Phe-His-Phe(Psi)[CH2-NH]Phe-Val-Tyr

Gripon, J.C.; Rhee, S.H.; Hofmann, T. N-terminal amino acid sequences of acid proteases: acid proteases from Penicillium roqueforti and Rhizopus chinensis and alignment with penicillopepsin and mammalian proteases (1977), Can. J. Biochem., 55, 504-506.
Organisms: Rhizopus microsporus var. chinensis
Molecular weight: homology with: penicillopepsin; homology with: calf chymosin; homology with: human gastricsin; homology with: pepsin (pig, cow, human); N-terminal amino acid sequence

Mizobe, F.; Takahashi, K.; Ando, T. The structure and function of acid proteases. Specific inactivation of an acid protease from Rhizopus chinensis by diazoacetyl-DL-norleucine methyl ester (1973), J. Biochem., 73, 61-68.
Organisms: Rhizopus microsporus var. chinensis
Inhibitors (-): Diazoacetyl-DL-norleucine methyl ester (Cu2+ essential for this reaction; rate of reaction of this inhibitor with the enzyme is decreased in the presence of pepstatin; the rate of inactivation accelerates with increasing concentration of Cu2+); not: p-bromophenacyl bromide; pepstatin

Takahashi, K. Determination of the amino acid sequences of the two major isozymes of rhizopuspepsin (1988), J. Biochem., 103, 162-167.
Organisms: Rhizopus microsporus var. chinensis
Molecular weight: 34230 Da (Rhizopus chinensis, rhizopuspepsin II, calculation from amino acid sequence); 34340 Da (Rhizopus chinensis, rhizopuspepsin I, calculation from amino acid sequence)

Horiuchi, H.; Yanai, K.; Okazaki, T.; Takagi, M.; Yano, K. Isolation and sequencing of a genomic clone encoding aspartic proteinase of Rhizopus niveus (1988), J. Bacteriol., 170, 272-278.
Organisms: Rhizopus niveus

Subramanian, E.; Swan, I.D.A.; Davies, D.R. The crystal at 5.5A resolution of an acid-protease from Rhizopus chinensis (1976), Biochem. Biophys. Res. Commun., 68, 875-880.
Organisms: Rhizopus microsporus var. chinensis
Crystal structure: crystal structure at: 5.5 A resolution

Takahashi, K. The amino acid sequence of rhizopuspepsin, an aspartic proteinase from Rhizopus chinensis (1987), J. Biol. Chem., 262, 1468-1478.
Organisms: Rhizopus microsporus var. chinensis
Subunits: monomer (Rhizopus chinensis, enzyme is composed of a single polypeptide chain of 325 amino acid residues cross-linked by two disulfide bonds, amino acid sequence, analysis of cystine-containing peptides from a chymotryptic digest of rhizopuspepsin)
Molecular weight: amino acid sequence of: Rhizopus chinensis enzyme

Subramanian, E.; Swan, I.D.A.; Liu, M.; Davies, D.R.; Jenkins, J.A.; Tickle, I.J.; Blundell, T.L. Homology among acid proteases: comparison of crystal structures at 3A resolution of acid proteases from Rhizopus chinensis and Endothia parasitica (1977), Proc. Natl. Acad. Sci. USA, 74, 556-559.
Organisms: Rhizopus microsporus var. chinensis
Crystal structure: 3 A resolution

Bott, R.; Subramanian, E.; Davies, D.R. Three-dimensional structure of the complex of the Rhizopus chinensis carboxyl proteinase and pepstatin at 2.5-A resolution (1982), Biochemistry, 21, 6956-6962.
Organisms: Rhizopus microsporus var. chinensis
Crystal structure: three-dimensional structure of the complex of rhizopuspepsin with pepstatin at 2.5 A resolution

Delaney, R.; Wong, R.N.S.; Meng, G.; Wu, N.; Tang, J. Amino acid sequence of rhizopuspepsin isozyme pI 5 (1987), J. Biol. Chem., 262, 1461-1467.
Organisms: Rhizopus microsporus var. chinensis
Molecular weight: amino acid sequence of: rhizopuspepsin isoenzyme pI 5

Suguna, K.; Bott, R.R.; Padlan, E.A.; Subramanian, E.; Sheriff, S.; Cohen, G.H.; Davies, D.R. Structure and refinement at 1.8 A resolution of the aspartic proteinase from Rhizopus chinensis (1987), J. Mol. Biol., 196, 877-900.
Organisms: Rhizopus microsporus var. chinensis
Crystal structure: structure and refinement at 1.8 A resolution

Ichishima, E.; Ojima, M.; Yamagata, Y.; Hanzawa, S.; Nakamura, T. Molecular and enzymatic properties of an aspartic proteinase from Rhizopus hangchow (1995), Phytochemistry, 38, 27-30.
Organisms: Rhizopus arrhizus
Substrates and products: casein + H2O -> ?; milk clotting activity; trypsinogen activation; Oxidized insulin B-chain + H2O -> Proteolytically cleaved oxidized insulin B-chain (primarily the Leu15-Tyr16 bond and the Tyr16-Leu17 bond is hydrolyzed, additional cleavage of the bonds Ala14-Leu15 and Phe24-Phe25)
Inhibitors (-): Diazoacetyl-DL-norleucine methyl ester; pepstatin (A)
Subunits: monomer (1 * 37600, Rhizopus hangchow, SDS-PAGE)
Molecular weight: 36000 Da (Rhizopus hangchow, FPLC gel filtration); 37600 Da (1 * 37600, Rhizopus hangchow, SDS-PAGE)
pH optimum: 3-4 (trypsinogen activation)
Thermal stability: 45 °C (pH 3, 5 min, stable); 50 °C (pH 3, 5 min, complete inactivation)

Nakamura, S.; Takahashi, K. The structure and function of acid proteases. IX. Isolation and amino acid sequences of the peptides containing the active site aspartyl residues reactive with diazoacetyl-DL-norleucine methyl ester and 1,2-epoxy-3-(p-nitrophenoxy)propane in Rhizopus chinensis acid protease (1978), J. Biochem., 84, 1593-1600.
Organisms: Rhizopus microsporus var. chinensis
Inhibitors (-): 1,2-epoxy-3-(4-nitrophenoxy)propane; Diazoacetyl-DL-norleucine methyl ester (Cu2+ essential for this reaction)

Nakamura, S.; Takahshi, K. Amino acid sequences around 1, 2-epoxy-3-(p-nitrophenoxy)propane-reactive residues in rhizopus chinensis acid protease: homology with pepsin and rennin (1977), J. Biochem., 81, 805-807.
Organisms: Rhizopus microsporus var. chinensis
Inhibitors (-): 1,2-epoxy-3-(4-nitrophenoxy)propane (amino acid sequence around the 1,2-epoxy-3-(4-nitrophenoxy)propane-reactive residues)

Nakatani, H.; Hiromi, K.; Kitagishi, K. Kinetic study on the interaction of Rhizopus chinensis aspartic protease with Streptomyces pepsin inhibitor (acetylpepstatin) (1988), Arch. Biochem. Biophys., 263, 311-314.
Organisms: Rhizopus microsporus var. chinensis
Inhibitors (-): acetylpepstatin Streptomyces pepsin inhibitor

Lowther, W.T.; Majer, P.; Dunn, B.M. Engineering the substrate specificity of rhizopuspepsin: the role of Asp 77 of fungal aspartic proteinases in facilitating the cleavage of oligopeptide substrates with lysine in P1 (1995), Protein Sci., 4, 689-702.
Organisms: Rhizopus sp.
Substrates and products: Peptides + H2O -> ? (role of the Asp77 in facilitating the cleavage of oligopeptide substrates with lysine in P1)

Sing, Y.L.K.; Kroviarski, Y.; Cochet, S.; Dhermy, D.; Bertrand, O. High-performance hydrophobic interaction chromatography of proteins on reversed-phase supports coated with non-ionic surfactants of polyoxyethylene type. Purification of a fungal aspartic proteinase (1992), J. Chromatogr., 598, 181-187.
Organisms: Rhizopus sp.
Purification: rapid, efficient 1-step purification, high-performance hydrophobic interaction chromatography of proteins on reversed-phase supports coated with non-ionic surfactants of polyoxyethylene type

Ohtsuru, M.; Tang, J.; Delaney, R. Purification and characterization of rhizopuspepsin isozymes from a liquid culture of Rhizopus chinensis (1982), Int. J. Biochem., 14, 925-932.
Organisms: Rhizopus microsporus var. chinensis
Source tissue: cell culture
Purification: 2 major isoenzymes with pI 5.1 and 5.8, 3 minor isoenzymes with pI 7.35, 7.41 and 7.9, partial

Graham, J.E.S.; Sodek, J.; Hofmann, T. Rhizopus acid proteinases (rhizopus-pepsins): properties and homology with other acid proteinases (1973), Can. J. Biochem., 51, 789-796.
Organisms: Rhizopus microsporus var. chinensis
Substrates and products: trypsinogen activation (at pH 3.4); trypsinogen activation
Inhibitors (-): Diazoacetyl-DL-norleucine methyl ester
Molecular weight: homology with: penicillopepsin; homology with: calf chymosin; homology with: pepsin (mammalian)
Purification: isoenzyme I and II

Prasad, B.V.; Suguna, K. Effect of pH on the structure of rhizopuspepsin (2003), Acta Crystallogr. Sect. D, 59, 1755-1761.
Organisms: Rhizopus sp.
Crystal structure: crystal structure determined at pH 4.6, 7.0, and 8.0, using hanging-drop method, space group P2(1)2(1)2(1) unit-cell parameters a 0 60.48 A, b : 60.52 A, c : 106.87 A at pH 4.6, a : 60.19 A, b : 60.79 A, c : 106.99 A at pH 7.0, a : 60.37 A, b : 60.58 A, c : 107.36 A at pH 8.0, enzyme cannot be crystallized outside the pH range 4.6-8.0

Kalra, P.; Das, A.; Jayaram, B. Free-energy analysis of enzyme-inhibitor binding: aspartic proteinase-pepstatin complexes (2001), Appl. Biochem. Biotechnol., 96, 93-108.
Organisms: Rhizopus sp.
Inhibitors (-): pepstatin

Bhatt, D.; Dunn, B.M. Chimeric aspartic proteinases and active site binding (2000), Bioorg. Chem., 28, 374-393.
Organisms: Rhizopus sp.
Substrates and products: KAIEF p-nitrophenylalanine-RL + H2O -> KAIEF + p-nitrophenylalanine-RL; KLIEF p-nitrophenylalanine-RL + H2O -> KLIEF + p-nitrophenylalanine-RL; KPAEF p-nitrophenylalanine-RL + H2O -> KPAEF + p-nitrophenylalanine-RL; KPALF p-nitrophenylalanine-RL + H2O -> KPALF + p-nitrophenylalanine-RL; KPDEF p-nitrophenylalanine-RL + H2O -> KPDEF + p-nitrophenylalanine-RL; KPIAF p-nitrophenylalanine-RL + H2O -> KPIAF + p-nitrophenylalanine-RL; KPIDF p-nitrophenylalanine-RL + H2O -> KPIDF + p-nitrophenylalanine-RL; KPIEF p-nitrophenylalanine-RL + H2O -> KPIEF + p-nitrophenylalanine-RL; KPILF p-nitrophenylalanine-RL + H2O -> KPILF + p-nitrophenylalanine-RL; KPISF p-nitrophenylalanine-RL + H2O -> KPISF + p-nitrophenylalanine-RL; KPLEF p-nitrophenylalanine-RL + H2O -> KPLEF + p-nitrophenylalanine-RL; KPREF p-nitrophenylalanine-RL + H2O -> KPREF + p-nitrophenylalanine-RL; KPSEF p-nitrophenylalanine-RL + H2O -> KPSEF + p-nitrophenylalanine-RL; KSIEF p-nitrophenylalanine-RL + H2O -> KSIEF + p-nitrophenylalanine-RL; Lys-Pro-Ala-Lys-Phe-(NO2)Phe-Arg-Leu + H2O -> Lys-Pro-Ala-Lys-Phe + (NO2)Phe-Arg-Leu; Lys-Pro-Ile-Glu-Phe-(NO2)Phe-Arg-Leu + H2O -> Lys-Pro-Ile-Glu-Phe + (NO2)Phe-Arg-Leu
Inhibitors (-): Ac-NA-Nva-3-hydroxy 4-amino 6-methyl heptanoic acid-Nva-NA-amide; Ac-NA-Nva-3-hydroxy 4-amino 6-methyl heptanoyl-Nva-NA-amide; Ac-NA-Val-3-hydroxy 4-amino 6-methyl heptanoic acid-2-aminobutanoyl-NA-amide; Ac-NA-Val-3-hydroxy 4-amino 6-methyl heptanoyl-Abu-NA-amide; pepstatin A
Ki: 0.0000006 mM for pepstatin A (pH 3.0, 37°C); 0.0000029 mM for Ac-NA-Val-3-hydroxy 4-amino 6-methyl heptanoic acid-2-aminobutanoyl-NA-amide (pH 3.0, 37°C); 0.000077 mM for Ac-NA-Nva-3-hydroxy 4-amino 6-methyl heptanoic acid-Nva-NA-amide (pH 3.0, 37°C)
KM: 0.002 mM for KPIEF p-nitrophenylalanine-RL (pH 3.0, 37°C); 0.003 mM for KPIDF p-nitrophenylalanine-RL (pH 3.0, 37°C); 0.003 mM for KPISF p-nitrophenylalanine-RL (pH 3.0, 37°C); 0.004 mM for KPALF p-nitrophenylalanine-RL (pH 3.0, 37°C); 0.004 mM for KPLEF p-nitrophenylalanine-RL (pH 3.0, 37°C); 0.006 mM for KPIAF p-nitrophenylalanine-RL (pH 3.0, 37°C); 0.006 mM for KPILF p-nitrophenylalanine-RL (pH 3.0, 37°C); 0.006 mM for KAIEF p-nitrophenylalanine-RL (pH 3.0, 37°C); 0.007 mM for KPSEF p-nitrophenylalanine-RL (pH 3.0, 37°C); 0.007 mM for KLIEF p-nitrophenylalanine-RL (pH 3.0, 37°C); 0.008 mM for KPAEF p-nitrophenylalanine-RL (pH 3.0, 37°C); 0.008 mM for KPREF p-nitrophenylalanine-RL (pH 3.0, 37°C); 0.009 mM for KSIEF p-nitrophenylalanine-RL (pH 3.0, 37°C); 0.01 mM for KPDEF p-nitrophenylalanine-RL (pH 3.0, 37°C); 0.013 mM for KPALF p-nitrophenylalanine-RL (pH 3.0, 37°C, chimeric enzyme); 0.047 mM for KPISF p-nitrophenylalanine-RL (pH 3.0, 37°C, chimeric enzyme); 0.056 mM for KPILF p-nitrophenylalanine-RL (pH 3.0, 37°C, chimeric enzyme); 0.057 mM for KPIEF p-nitrophenylalanine-RL (pH 3.0, 37°C, chimeric enzyme); 0.065 mM for KPDEF p-nitrophenylalanine-RL (pH 3.0, 37°C, chimeric enzyme); 0.089 mM for KPAEF p-nitrophenylalanine-RL (pH 3.0, 37°C, chimeric enzyme); 0.101 mM for KPLEF p-nitrophenylalanine-RL (pH 3.0, 37°C, chimeric enzyme); 0.108 mM for KPSEF p-nitrophenylalanine-RL (pH 3.0, 37°C, chimeric enzyme); 0.139 mM for KLIEF p-nitrophenylalanine-RL (pH 3.0, 37°C, chimeric enzyme); 0.157 mM for KPIAF p-nitrophenylalanine-RL (pH 3.0, 37°C, chimeric enzyme); 0.21 mM for KSIEF p-nitrophenylalanine-RL (pH 3.0, 37°C, chimeric enzyme); 0.211 mM for KPIDF p-nitrophenylalanine-RL (pH 3.0, 37°C, chimeric enzyme); 0.269 mM for KAIEF p-nitrophenylalanine-RL (pH 3.0, 37°C, chimeric enzyme)
kcat: 0.23 s-1 for KPILF p-nitrophenylalanine-RL (pH 3.0, 37°C); 0.77 s-1 for KPIDF p-nitrophenylalanine-RL (pH 3.0, 37°C); 1.8 s-1 for KSIEF p-nitrophenylalanine-RL (pH 3.0, 37°C); 3 s-1 for KPISF p-nitrophenylalanine-RL (pH 3.0, 37°C); 3 s-1 for KPIAF p-nitrophenylalanine-RL (pH 3.0, 37°C); 3 s-1 for KPILF p-nitrophenylalanine-RL (pH 3.0, 37°C, chimeric enzyme); 3 s-1 for KPDEF p-nitrophenylalanine-RL (pH 3.0, 37°C, chimeric enzyme); 4 s-1 for KPISF p-nitrophenylalanine-RL (pH 3.0, 37°C, chimeric enzyme); 5 s-1 for KAIEF p-nitrophenylalanine-RL (pH 3.0, 37°C); 5 s-1 for KLIEF p-nitrophenylalanine-RL (pH 3.0, 37°C); 5 s-1 for KPIDF p-nitrophenylalanine-RL (pH 3.0, 37°C, chimeric enzyme); 6 s-1 for KPIEF p-nitrophenylalanine-RL (pH 3.0, 37°C); 6 s-1 for KPSEF p-nitrophenylalanine-RL (pH 3.0, 37°C, chimeric enzyme); 6.08 s-1 for KPIDF p-nitrophenylalanine-RL (pH 3.0, 37°C); 7 s-1 for KPSEF p-nitrophenylalanine-RL (pH 3.0, 37°C); 7 s-1 for KPLEF p-nitrophenylalanine-RL (pH 3.0, 37°C, wild-type and chimeric enzyme); 8 s-1 for KPDEF p-nitrophenylalanine-RL (pH 3.0, 37°C); 9 s-1 for KPALF p-nitrophenylalanine-RL (pH 3.0, 37°C); 13 s-1 for KPALF p-nitrophenylalanine-RL (pH 3.0, 37°C, chimeric enzyme); 13 s-1 for KSIEF p-nitrophenylalanine-RL (pH 3.0, 37°C, chimeric enzyme); 17 s-1 for KPIAF p-nitrophenylalanine-RL (pH 3.0, 37°C, chimeric enzyme); 18 s-1 for KPREF p-nitrophenylalanine-RL (pH 3.0, 37°C); 21 s-1 for KPAEF p-nitrophenylalanine-RL (pH 3.0, 37°C, chimeric enzyme); 22 s-1 for KPAEF p-nitrophenylalanine-RL (pH 3.0, 37°C); 38 s-1 for KLIEF p-nitrophenylalanine-RL (pH 3.0, 37°C, chimeric enzyme); 41 s-1 for KPIEF p-nitrophenylalanine-RL (pH 3.0, 37°C, chimeric enzyme); 46 s-1 for KAIEF p-nitrophenylalanine-RL (pH 3.0, 37°C, chimeric enzyme)
pH optimum: 3
Crystal structure: chimeric enzymes, containing domains of porcine pepsinogen
Application: medicine (design of a selective and potent inhibitor is crucial since aspartic proteinases known to be involved in many diseases such as cancer and malaria)
Names used: rhizopuspepsinogen

Flentke, G.R.; Glinski, J.; Satyshur, K.; Rich, D.H. Purification and crystallization of rhizopuspepsin: the use of nickel chelation chromatography to select for catalytically active species (1999), Protein Expr. Purif., 16, 213-220.
Organisms: Rhizopus sp.
Substrates and products: KPVSY(NO2)FRL + H2O -> ?
KM: 0.0034 mM for KPVSY(NO2)FRL (pH 7.4, 37°C)
kcat: 55 s-1 for KPVSY(NO2)FRL (pH 7.4, 37°C)
Storage: -20°C, pure rhizopuspepsin can be stored frozen for at least 4 months
Crystal structure: crystals with typical dimensions of 0.3 x 0.3 x 0.6 mm, orthorhombic crystals, space group P2(1)2(1)2(1), with dimensions a : 60.18A, b : 71.10A, and c : 81.21A
Cloning: rhizopuspepsinogen gene transformed into Escherichia coli DH5-alpha
Purification: proenzyme

Lowther, W.T.; Dunn, B.M. The promiscuous active site specificity/binding preferences of the fungal aspartic proteinase, Rhizopuspepsin (1998), Protein Pept. Lett., 5, 303-316.
Organisms: Rhizopus microsporus var. chinensis

Athauda, S.B.P.; Takahashi, K. Cleavage specificities of aspartic proteinases toward oxidized insulin B chain at different pH values (2002), Protein Pept. Lett., 9, 289-294.
Organisms: Rhizopus sp.
Substrates and products: oxidized insulin B chain + H2O -> (not stated)
pH Range: 2 6.5

Dunn, B.M. Rhizopuspepsin (2004), Handbook of Proteolytic Enzymes (Barrett, J. ; Rawlings, N. D. ; Woessner, J. F. , eds. ), 1, 108-111.
Organisms: Rhizopus arrhizus, Rhizopus microsporus var. chinensis, Rhizopus niveus
Substrates and products: FVNQHLCGSHLVEALYLVCGERGFFYTPKA + H2O -> L-Phe + VNQH + LCGSH + L-Leu + L-Val + L-Glu + L-Ala + L-Leu + L-Tyr + LVCG + ERG + L-Phe + L-Phe + YTPKA (i.e. insulin B chain, cleavage site specificity) [Rhizopus arrhizus, Rhizopus microsporus var. chinensis]; KPRRPYILKRGSYYY + H2O -> KPRRPYIL + KRGSYYY (synthetic neurotensin-like peptide, cleavage site specificity) [Rhizopus microsporus var. chinensis]; KPVSY(4-NO2-F)RL + H2O -> ? [Rhizopus microsporus var. chinensis]; very broad substrate specificity, overview [Rhizopus arrhizus, Rhizopus microsporus var. chinensis, Rhizopus niveus]; Z-Ala-Ala-Lys-Ala-Ala-Ala + H2O -> Z-Ala-Ala-Lys + Ala-Ala-Ala [Rhizopus microsporus var. chinensis]
Inhibitors (-): development of petidomimetic inhibitors [Rhizopus microsporus var. chinensis]
KM: 0.0034 mM for KPVSY(4-NO2-F)RL [Rhizopus microsporus var. chinensis]
kcat: 55 s-1 for KPVSY(4-NO2-F)RL [Rhizopus microsporus var. chinensis]
Localisation: extracellular (the enzyme is secreted) [Rhizopus arrhizus, Rhizopus microsporus var. chinensis, Rhizopus niveus]
Subunits: structure analysis [Rhizopus microsporus var. chinensis]
pH optimum: 2.9-4.5 (varying maximum dependent on the substrate) [Rhizopus microsporus var. chinensis]
pI: 5.1 (isozyme 1) [Rhizopus microsporus var. chinensis]; 5.8 (isozyme 2) [Rhizopus microsporus var. chinensis]
Cloning: DNA sequence determination [Rhizopus arrhizus, Rhizopus niveus]; expresssion in Escherichia coli in inclusion bodies [Rhizopus microsporus var. chinensis]
Purification: native enzyme from culture medium [Rhizopus arrhizus, Rhizopus niveus]; native enzyme from culture medium by ammonium sulfate precipitation and pepstatin affinity chromatography, further separation of isozymes by isoelectric focusing, recombinant enzyme from Escherichia coli inclusion bodies [Rhizopus microsporus var. chinensis]
Renaturation: solubilization and refolding of recombinant enzyme from Escherichia coli inclusion bodies [Rhizopus microsporus var. chinensis]
Application: molecular biology (rhizopuspepsin is a good model enzyme to investigate acid proteinases) [Rhizopus microsporus var. chinensis]
Names used: the enzyme belongs to the A1 peptidase family [Rhizopus arrhizus, Rhizopus microsporus var. chinensis, Rhizopus niveus]

Kumar, S.; Sharma, N.S.; Saharan, M.R.; Singh, R. Extracellular acid protease from Rhizopus oryzae: purification and characterization (2005), Process Biochem., 40, 1701-1705.
Organisms: Rhizopus arrhizus
Reaction and mechanism: hydrolysis of proteins with broad specificity similar to that of pepsin A, preferring hydrophobic residues at P1 and P1'. Clots milk and activates trypsinogen. Does not cleave Gln4-His, but does cleave His10-/-Leu and Val12-/-Glu in B chain of insulin aspartate protease which requires also a His residue for catalytic activity
Substrates and products: the enzyme shows milk clotting activity with skim milk as substrate; products: (not stated)
Metals and ions: Ca2+ activates 250fold
Inhibitors (-): pepstatin 93% inhibition at 0.02 mM, 73% at 0.01 mM
Localisation: extracellular
Subunits: monomer 1 * 34000
Molecular weight: 34000 1 * 34000
Temperature optimum: 60
Purification: native enzyme 91fold by ammonium sulfate fractionation, ion exchange chromatography and gel filtration
Temperature Stability [°C]: 30 45 purified enzyme, stable
pH Optimum: 5.5
pH Range: 5.5 7.5 95% of maximal activity within this range

da Silva, R.R.; Souto, T.B.; de Oliveira, T.B.; de Oliveira, L.C.; Karcher, D.; Juliano, M.A.; Juliano, L.; de Oliveira, A.H.; Rodrigues, A.; Rosa, J.C.; Cabral, H. Evaluation of the catalytic specificity, biochemical properties, and milk clotting abilities of an aspartic peptidase from Rhizomucor miehei (2016), J. Ind. Microbiol. Biotechnol., 43, 1059-1069 .
Organisms: Rhizomucor miehei
Substrates and products: Abz-LSFMAIQ-EDDnp + H2O -> Abz-LSF + MAIQ-EDDnp; casein + H2O -> ?; milk powder + H2O -> ?; the coagulant activity of the peptidase is higher than the proteolytic activity and there is a preference for aromatic, basic, and nonpolar amino acids, particularly methionine, with specific cleavage of the peptide bond between phenylalanine and methionine
Inhibitors (-): Al3+ (16% residual activity at 10 mM); Ba2+ (about 64 residual activity at 10 mM); Ca2+ (about 44% residual activity at 10 mM); Co2+ (0.3% residual activity at 10 mM; about 36% residual activity at 10 mM); CTAB (in the presence of CTAB, 20 and 10 % relative activities are maintained at concentrations of 0.1% (w/v) and 1% (w/v), respectively); dithiothreitol (the peptidase shows residual activities of 50 and 40% following incubation with 100 or 150 mM dithiothreitol, respectively); guanidine (the enzyme maintains approximately 70 and 60% of proteolytic activity at 100 and 150 mM guanidine, respectively); K+ (about 56% residual activity at 10 mM); Mg2+ (about 36% residual activity at 10 mM); Mn2+ (about 36% residual activity at 10 mM); not inhibited by urea; pepstatin A (40% residual activity at 0.2 mM); SDS (the peptidase maintains approximately 50 % of activity in the presence of 0.02 % (w/v) SDS andloses nearly all activity during incubation with 0.08 % (w/v) SDS); Triton X-100 (approximately 60% residual activity at 0.2 % (v/v) Triton X-100); Tween 20 (approximately 60% residual activity at 0.2 % (v/v) Tween 20)
KM: 0.036 mM for Abz-LSFMAIQ-EDDnp (at pH 5.5 and 50°C)
kcat/KM: 4722 mM-1 s-1 for Abz-LSFMAIQ-EDDnp (at pH 5.5 and 50°C)
Subunits: x * 37000, SDS-PAGE; x * 37102, calculated from amino acid sequence
pH optimum: 5.5
pH range: 4.5-6 (more than 80% activity between pH 4.5 and 6.0)
Temperature optimum: 55 °C
Temperature range: 40-65 °C (the enzyme maintains around 80% activity at 40-50°C. 90 and 80% proteolytic activities are maintained at 60 and 65°C, respectively)
pH stability: 3-5 (the peptidase is stable at pH values ranging from 3.0 to 5.0 for 1 h)
Thermal stability: 45 °C (the peptidase is stable at temperatures of up 45°C for 1 h)
Purification: Sephacryl S-100 gel filtration and Sephadex G-50 resin gel filtration
Application: food industry (the peptidase may function as an important alternative enzyme in milk clotting during the preparation of cheese)
Names used: aspartic peptidase

Almeida, C.A.; Azevedo, M.M.B.; Chaves, F.C.M.; Roseo de Oliveira, M.; Rodrigues, I.A.; Bizzo, H.R.; Gama, P.E.; Alviano, D.S.; Alviano, C.S. Piper essential oils inhibit Rhizopus oryzae growth, biofilm formation, and rhizopuspepsin activity (2018), Can. J. Infect. Dis. Med. Microbiol., 2018, 5295619 .
Organisms: Rhizopus arrhizus
Substrates and products: casein + H2O -> ?
Inhibitors (-): pepstatin A (less than 5% residual activity at 10 mM); Piper hispidum essential oil (less than 10% residual activity at 0.048 mg/ml); Piper sp. essential oil (less than 30% residual activity at 0.048 mg/ml); Piper tmarginatum essential oil (less than 50% residual activity at 0.048 mg/ml); Piper tuberculatum essential oil (less than 10% residual activity at 0.048 mg/ml)
Names used: Rhizopus acid protease